Left side:
- L-histidinal [L-histidinal(1+)]: CHEBI:64802; formula C6H10N3O, charge 1; SMILES [NH3+][C@H](C=O)Cc1c[nH]cn1
- NAD(+) [NAD(1−)]: CHEBI:57540; formula C21H26N7O14P2, charge -1; SMILES NC(=O)c1ccc[n+]([C@@H]2O[C@H](COP(=O)([O-])OP(=O)([O-])OC[C@H]3O[C@@H](n4cnc5c(N)ncnc54)[C@H](O)[C@@H]3O)[C@@H](O)[C@H]2O)c1
- H2O [water]: CHEBI:15377; formula H2O, charge 0; SMILES O
Right side:
- L-histidine [L-histidine zwitterion]: CHEBI:57595; formula C6H9N3O2, charge 0; SMILES [NH3+][C@@H](Cc1c[nH]cn1)C(=O)[O-]
- NADH [NADH(2−)]: CHEBI:57945; formula C21H27N7O14P2, charge -2; SMILES NC(=O)C1=CN([C@@H]2O[C@H](COP(=O)([O-])OP(=O)([O-])OC[C@H]3O[C@@H](n4cnc5c(N)ncnc54)[C@H](O)[C@@H]3O)[C@@H](O)[C@H]2O)C=CC1
- 2 x H(+) [hydron]: CHEBI:15378; formula H, charge 1; SMILES [H+]
Reaction SMILES (left to right): [H]C(=O)[C@@H]([NH3+])CC1=CNC=N1.NC(=O)C1=CC=C[N+]([C@@H]2O[C@H](COP(=O)([O-])OP(=O)([O-])OC[C@H]3O[C@@H](N4C=NC5=C4N=CN=C5N)[C@H](O)[C@@H]3O)[C@@H](O)[C@H]2O)=C1.[H]O[H]>>[NH3+][C@@H](CC1=CNC=N1)C(=O)[O-].NC(=O)C1=CN([C@@H]2O[C@H](COP(=O)([O-])OP(=O)([O-])OC[C@H]3O[C@@H](N4C=NC5=C4N=CN=C5N)[C@H](O)[C@@H]3O)[C@@H](O)[C@H]2O)C=CC1.[H+].[H+]
Status: approved, chemically balanced.

Literature: PMID:11842181

These participants make up RHEA:33803: L-histidinal + NAD(+) + H2O = L-histidine + NADH + 2 H(+)
Gene Ontology function: GO:0004029 aldehyde dehydrogenase (NAD+) activity
Cross-references: EcoCyc HISTALDEHYD-RXN; MetaCyc HISTALDEHYD-RXN; KEGG R01163
Comment: RHEA:33804 part of RHEA:20642
Specific form of: an aldehyde + NAD(+) + H2O = a carboxylate + NADH + 2 H(+) (RHEA:16185)
